PLB1 (Homo sapiens): relations recorded in KEGG
Pathway Commons derived these pairs by rule from the database's reactions. Any PMIDs belong to those reactions, and may not test the pair.

PLB1 catalyses a step that follows the step catalysed by ACAA1; ACOT12; ACOT4; AWAT2; CPT1A; CPT1B; CPT1C; CPT2; DLAT; ELOVL6; GCAT; GNPNAT1; LRAT; PIGG; SOAT1.
PLB1 catalyses a step that precedes the step catalysed by AACS; AASDHPPT; ACAA1; ACER3; ALDH3A1; ALDH3A2; AWAT2; CPT1A; CPT1B; CPT1C; CPT2; DLAT; ELOVL6; GCAT; LRAT; SOAT1.